An enzyme

Reaction
  Cleaves the (Ser/Thr)-Xaa-Ala!(Ser/Ala)-Gly motif in the polyprotein NH2-pVP2-VP4-VP3-COOH of infectious pancreatic necrosis virus at the pVP2-VP4 and VP4-VP3 junctions

The enzyme described above: infectious pancreatic necrosis birnavirus Vp4 peptidase
EC 3.4.21.115
Class: Hydrolases > Acting on peptide bonds (peptidases) > Serine endopeptidases
Also called: infectious pancreatic necrosis virus protease; IPNV Vp4 protease; IPNV Vp4 peptidase; NS protease; NS-associated protease; Vp4 protease

Comment
  Infectious pancreatic necrosis virus (IPNV) is a birnavirus that causes an acute, contagious disease in young salmonid fish [2]. As with most viruses that infect eukaryotic cells, the proteolytic processing of viral precursor proteins is a crucial step in the life cycle of this virus [2]. pVP2 is converted into VP2 by cleavage near the carboxy end of pVP2. This cleavage is most likely due to host-cell proteases rather than VP4 [2,3]. Differs from most serine peptidases in not having the catalytic triad Ser-His-Asp [2]. Belongs in peptidase family S50.

Orthologs
  Infectious pancreatic necrosis birnavirus Vp4 peptidase (VP4, K26800)

History
  EC 3.4.21.115 created 2006

References
  Manning DS and Leong JC. Expression in Escherichia coli of the large genomic segment of infectious pancreatic necrosis virus. Virology 179:16-25 (1990) PMID:2219718
  Petit S et al. Active residues and viral substrate cleavage sites of the protease of the birnavirus infectious pancreatic necrosis virus. J Virol 74:2057-66 (2000) PMID:10666235
  Dobos P. The molecular biology of infectious pancreatic necrosis virus (IPNV). Annu Rev Fish Dis 5:25-54 (1995)
